MNXR194205: reaction in the MetaNetX namespace

Reaction: an N-(fatty acyl)-L-serine + H2O = a fatty acid + L-serine
Not balanced or not checked.
Compounds:
- an N-(fatty acyl)-L-serine (MNXM1133196; chebi:149698), C4H5NO4*, charge -1, SMILES [*]C(=O)N[C@@H](CO)C(=O)[O-]
- H2O (WATER; mnx:WATER), H2O, charge 0, SMILES [H]O[H]
- a fatty acid (MNXM1371144; chebi:28868), CO2*, charge -1, SMILES [*]C(=O)[O-]
- L-serine (MNXM737787; chebi:33384), C3H7NO3, charge 0, SMILES [NH3+][C@@H](CO)C(=O)[O-]

The same reaction in each source database:
- Rhea 64120: an N-(fatty acyl)-L-serine + H2O = L-serine + a fatty acid
